Riboflavin metabolism in Sungouiella intermedia
Subsystem of sintGEM, a genome-scale metabolic model of Sungouiella intermedia. It holds 12 reactions and 9 genes.

reaction | equation | compartment | EC | gene rule | PMID
r_0038: 3,4-dihydroxy-2-butanone-4-phosphate synthase | D-ribulose 5-phosphate → 2-hydroxy-3-oxobutyl phosphate + formate + H+ | cytoplasm | 4.1.99.12 | YDR487C [Seq_448] | 12595523
r_0967: riboflavin synthase | 2-hydroxy-3-oxobutyl phosphate + 5-amino-6-(D-ribitylamino)uracil → 6,7-dimethyl-8-(1-D-ribityl)lumazine + 2 H2O + phosphate | cytoplasm | 2.5.1.78 | YOL143C [Seq_3985] | -
r_0968: riboflavin synthase | 2 6,7-dimethyl-8-(1-D-ribityl)lumazine → 5-amino-6-(D-ribitylamino)uracil + riboflavin | cytoplasm | 2.5.1.9 | YBR256C [Seq_1337] | -
r_0965: riboflavin kinase | ATP + riboflavin → ADP + FMN + H+ | cytoplasm | 2.7.1.26 | YDR236C [Seq_4779] | -
r_0440: FMN adenylyltransferase | ATP + FMN + H+ → diphosphate + FAD | cytoplasm | 2.7.7.2 | YDL045C [Seq_2282] | -
r_0116: acid phosphatase (secreted) | FMN + H2O → phosphate + riboflavin | extracellular | 3.1.3.2 | YDL024C [Seq_260] | 13405892
r_0525: GTP cyclohydrolase II | GTP + 3 H2O → 2,5-diamino-4-hydroxy-6-(5-phosphoribosylamino)pyrimidine + diphosphate + formate + 2 H+ | cytoplasm | 3.5.4.25 | YBL033C [Seq_2702] | -
r_0015: 2,5-diamino-6-ribosylamino-4(3H)-pyrimidinone 5'-phosphate reductase (NADPH) | 2,5-diamino-4-hydroxy-6-(5-phosphoribosylamino)pyrimidine + H+ + NADPH → 2,5-diamino-6-(5-phosphono)ribitylamino-4(3H)-pyrimidinone + NADP(+) | cytoplasm | 1.1.1.302 | YBR153W [Seq_5427] | 9068650
r_0014: 2,5-diamino-6-ribitylamino-4(3H)-pyrimidinone 5'-phosphate deaminase | 2,5-diamino-6-(5-phosphono)ribitylamino-4(3H)-pyrimidinone + H+ + H2O → 5-amino-6-(5-phosphoribitylamino)uracil + ammonium | cytoplasm | 3.5.4.26, 5.4.99.28 | YOL066C [Seq_315] | 9068650
r_0966: riboflavin kinase | ATP + riboflavin → ADP + FMN + H+ | mitochondrion | 2.7.1.26 | YDR236C [Seq_4779] | -
r_1032: thiamin diphosphatase | 2 H2O + TDP → H+ + 2 phosphate + thiamine | extracellular | 3.1.3.2 | YDL024C [Seq_260] | -
r_1033: thiamin phosphatase | H2O + TMP → phosphate + thiamine | extracellular | 3.1.3.2 | YDL024C [Seq_260] | -

Genes: YOL066C, YBR153W, YDR487C, YDL024C, YDL045C, YBL033C, YDR236C, YOL143C, YBR256C